# MMP27
Type: protein
Organism: Homo sapiens
Identifier: Q9H306
Protein name: Matrix metalloproteinase-27

Targets:
1. MMP27 up-regulates ECM_disassembly (phenotype) (indirect). PMID 17318226
2. MMP27 down-regulates ECM (stimulus) (indirect). PMID 17318226